Hierarchy: Transcription Factors (part 1 of 3)
KEGG BRITE hierarchy ko03000

[Eukaryotic type]
Basic leucine zipper (bZIP)
  AP-1(-like) components, Jun
    K09027 XBP1; X box-binding protein 1
    K04448 JUN; transcription factor AP-1
    K09028 JUNB; transcription factor jun-B
    K04449 JUND; transcription factor jun-D
  AP-1(-like) components, Fos
    K04379 FOS; proto-oncogene protein c-fos
    K09029 FOSB; protein FosB
    K04502 FOSL1; fos-like antigen 1
    K09030 FOSL2; fos-like antigen 2
    K09031 FOSLN; fos-like antigen, invertebrate
    K09032 ATF3, LRF1; activating transcription factor 3
    K21406 ATF3, A3-3; activating transcription factor 3
    K09033 JDP2; jun dimerization protein 2
    K09034 BATF; ATF-like basic leucine zipper transcriptional factor
  AP-1(-like) components, Maf
    K09035 CMAF, MAF; transcription factor Maf
    K07595 MAFA; transcription factor MAFA
    K09036 MAFB; transcription factor MAFB
    K09037 MAFF_G_K; transcription factor MAFF/G/K
    K09038 NRL; neural retina-specific leucine zipper protein
  AP-1(-like) components, NF-E2
    K09039 NFE2; nuclear factor erythroid 2
    K09040 NFE2L1_3; nuclear factor erythroid 2-related factor 1/3
    K05638 NFE2L2, NRF2; nuclear factor erythroid 2-related factor 2
    K09041 NFE2N, CNC; nuclear factor erythroid 2, invertebrate
    K09042 BACH; transcription regulator BACH
  AP-1(-like) components, Fungal regulators
    K09464 GCN4; general control protein GCN4
    K09043 YAP; AP-1-like transcription factor
  AP-1(-like) components, CRE-BP/ATF
    K04450 ATF2, CREBP1; cyclic AMP-dependent transcription factor ATF-2
    K09032 ATF3, LRF1; activating transcription factor 3
    K04374 ATF4, CREB2; cyclic AMP-dependent transcription factor ATF-4
    K09044 ATF5; activating transcription factor 5
    K09045 ATF7, ATFA; activating transcription factor 7
    K09047 CREB5, CREBPA; cyclic AMP-responsive element-binding protein 5
    K21548 CREBZF; ATF/CREB family transcription factor
    K09051 SKO1, ATF1, PCR1; ATF/CREB family transcription factor
  CREB
    K05870 CREB1; cyclic AMP-responsive element-binding protein 1
    K09048 CREB3; cyclic AMP-responsive element-binding protein 3
    K09049 ATF6B, CREBL1; cyclic AMP-dependent transcription factor ATF-6 beta
    K09052 CREM; cAMP response element modulator
    K09053 ATF1; activating transcription factor 1
    K09054 ATF6A; cyclic AMP-dependent transcription factor ATF-6 alpha
    K16230 HAC1; transcriptional activator HAC1
  C/EBP-like factors
    K09055 CEBPA; CCAAT/enhancer binding protein (C/EBP), alpha
    K10048 CEBPB; CCAAT/enhancer binding protein (C/EBP), beta
    K10049 CEBPG; CCAAT/enhancer binding protein (C/EBP), gamma
    K10050 CEBPD; CCAAT/enhancer binding protein (C/EBP), delta
    K10051 CEBPE; CCAAT/enhancer binding protein (C/EBP), epsilon
    K10052 CEBPN; CCAAT/enhancer binding protein (C/EBP), invertebrate
    K23479 CCAAT/enhancer binding protein (C/EBP), other
    K04452 DDIT3, CHOP, GADD153; DNA damage-inducible transcript 3
  bZIP/PAR
    K09056 DBP; albumin D box-binding protein
    K09057 HLF; hepatic leukemia factor
    K09058 TEF; thyrotrophic embryonic factor
    K09059 NFIL3, E4BP4; nuclear factor, interleukin 3 regulated
  Plant bZIP factors
    K14432 ABF; ABA responsive element binding factor
    K14431 TGA; transcription factor TGA
    K09060 GBF; plant G-box-binding factor
    K16241 HY5; transcription factor HY5
    K20557 VIP1; transcription factor VIP1
    K25786 BZIP1S; bZIP transcription factor 1/2/11/44/53
    K25784 BZIP9_10_25_63; bZIP transcription factor 9/10/25/63
    K25783 BZIP17_28_49; bZIP transcription factor 17/28/49
    K25785 BZIP19_23_24; bZIP transcription factor 19/23/24
  ZIP only
    K09061 GCF, C2orf3; GC-rich sequence DNA-binding factor
    K29052 TSC22D1; TSC22 domain family protein 1
    K29053 TSC22D2; TSC22 domain family protein 2
    K29054 TSC22D3; TSC22 domain family protein 3
    K29055 TSC22D4; TSC22 domain family protein 4
    K29092 PAWR; PRKC apoptosis WT1 regulator protein
    K12114 VRI; vrille
    K09062 GT; protein giant
    K27348 CES-2; transcription factor Ces-2
    K06649 SWI4; regulatory protein SWI4
    K06648 SWI6; regulatory protein SWI6
    K21642 OPI1; transcriptional repressor OPI1
    K21646 GCR1; glycolytic genes transcriptional activator GCR1
    K21671 GCR2; glycolytic genes transcriptional activator GCR2
    K21451 XLNR; xylanolytic transcriptional activator XlnR
    K21452 MBZ1; bZIP-type transcription factor MBZ1
Basic helix-loop-helix (bHLH)
  Ubiquitous (class A) factors
    K09063 TCF3, E2A; transcription factor E2-alpha
    K15603 TCF4_12; transcription factor 4/12
  Myogenic transcription factors
    K09064 MYOD1, MYF3; myogenic factor 3
    K18483 MYF4, MYOG; myogenic factor 4 (myogenin)
    K18484 MYF5; myogenic factor 5
    K18485 MYF6, MRF4; myogenic factor 6
    K09066 FIGLA; factor in the germline alpha
  Achaete-Scute
    K09067 ASCL; achaete-scute complex protein
  Tal/Twist/Atonal/Hen, Lymphoid factors
    K09068 TAL; T-cell acute lymphocytic leukemia protein
    K15604 LYL1; protein lyl-1
  Tal/Twist/Atonal/Hen, Mesodermal Twist-like factors
    K09069 TWIST; twist
    K09070 TCF15, PARAXIS; transcription factor 15
    K09071 HAND1; heart-and neural crest derivatives-expressed protein 1
    K18486 HAND2; heart-and neural crest derivatives-expressed protein 2
    K09072 MSC; musculin (activated B-cell factor-1)
    K09073 PTF1A; pancreas-specific transcription factor 1a
    K22400 FERD3L; Fer3-like protein
    K09074 TYE7; fungal twist-like factor
  Tal/Twist/Atonal/Hen, HEN
    K09075 NHLH, HEN, NSCL; nescient helix-loop-helix protein
  Tal/Twist/Atonal/Hen, Mesp
    K09076 MESP; mesoderm posterior
    K09077 MSGN1; mesogenin 1
  Tal/Twist/Atonal/Hen, Atonal
    K08033 NEUROD1; neurogenic differentiation factor 1
    K09078 NEUROD2; neurogenic differentiation factor 2
    K09079 NEUROD4, ATOH3, MATH3; neurogenic differentiation factor 4
    K09080 NEUROD6, ATOH2, MATH2; neurogenic differentiation factor 6
    K09081 NEUROG1; neurogenin 1
    K09082 NEUROG2; neurogenin 2
    K08028 NEUROG3; neurogenin 3
    K09083 ATOH1_7; atonal protein 1/7
    K09084 ATOH8; atonal protein 8
    K24145 BHLHA9; class A basic helix-loop-helix protein 9
    K08040 BHLHA15, BHLHB8, MIST1, DIMM; class A basic helix-loop-helix protein 15
    K09085 BHLHB1_6_7; class B basic helix-loop-helix protein 1/6/7
  Tal/Twist/Atonal/Hen, Pancreatic factors
    K09086 BHLHB4_5, BETA; class B basic helix-loop-helix protein 4/5
  Hairy, Hairy/E(SPL)
    K06054 HES1; hairy and enhancer of split 1
    K09087 HES2_6_7; hairy and enhancer of split 2/6/7
    K09088 HES3; hairy and enhancer of split 3
    K09089 HES4; hairy and enhancer of split 4
    K06055 HES5; hairy and enhancer of split 5
    K09090 HESN; hairy and enhancer of split, invertebrate
    K09091 HEY; hairy and enhancer of split related with YRPW motif
    K03729 BHLHB2, DEC1; class B basic helix-loop-helix protein 2
    K03730 BHLHB3, DEC2; class B basic helix-loop-helix protein 3
    K09092 TCFL5, CHA; transcription factor-like 5
    K27237 CWO; transcription factor CWO
  Hairy, Fungal regulators
    K06658 PHO4; phosphate system positive regulatory protein PHO4
    K06654 PHO80; phosphate system cyclin PHO80
  Factors with PAS domain
    K09093 AHR; aryl hydrocarbon receptor
    K09094 AHRR, AHH; aryl hydrocarbon receptor repressor
    K08268 HIF1A; hypoxia-inducible factor 1 alpha
    K09095 HIF2A, EPAS1; hypoxia-inducible factor 2 alpha
    K09096 HIF3A; hypoxia-inducible factor 3 alpha
    K09097 ARNT; aryl hydrocarbon receptor nuclear translocator
    K15589 ARNT2; aryl hydrocarbon receptor nuclear translocator 2
    K09098 NPAS1_3; neuronal PAS domain-containing protein 1/3
    K09026 NPAS2; neuronal PAS domain-containing protein 2
    K26457 NPAS4; neuronal PAS domain-containing protein 4
    K02223 CLOCK, KAT13D; circadian locomoter output cycles kaput protein [EC:2.3.1.48]
    K02296 ARNTL, BMAL1, CYC; aryl hydrocarbon receptor nuclear translocator-like protein 1
    K09099 ARNTL2, BMAL2; aryl hydrocarbon receptor nuclear translocator-like protein 2
    K09100 SIM; single-minded
  Yabby
    K25796 YAB; plant-specific transcription factor YABBY family protein
  INO
    K09102 INO; heteromeric Ino2p/Ino4p transcription factor
  HLH domain only
    K04680 ID1; DNA-binding protein inhibitor ID1
    K17693 ID2; DNA-binding protein inhibitor ID2
    K17694 ID3; DNA-binding protein inhibitor ID3
    K17695 ID4; DNA-binding protein inhibitor ID4
    K17696 EMC; DNA-binding protein inhibitor ID, other
    K09103 EBF, COE; early B-cell factor
    K21626 CCNDBP1, DIP1, GCIP; cyclin-D1-binding protein 1
    K22495 SOHLH1; spermatogenesis- and oogenesis-specific basic helix-loop-helix-containing protein 1
    K12126 PIF3; phytochrome-interacting factor 3
    K16189 PIF, PIL; phytochrome-interacting factor
    K28361 SPT, ALC; transcription factor SPT/ALC
    K13422 MYC2; transcription factor MYC2
    K20558 SPCH; transcription factor SPEECHLESS
    K26213 FAMA; transcription factor FAMA
    K28355 MUTE; transcription factor MUTE
    K28364 PRE, BNQ; atypical basic helix-loop-helix transcription factor protein
    K28357 bHLH-LZ, ILR3, PYE; basic helix-loop-helix transcription factor family protein
    K28356 K28356; basic helix-loop-helix transcription factor family protein
    K28363 K28363; basic helix-loop-helix transcription factor family protein
    K26214 FIT; transcription factor FER-LIKE IRON
    K09104 TX; delilah
    K22484 CBF1; transcriptional regulator CBF1
Basic helix-loop-helix/leucine zipper (bHLH-ZIP)
  Ubiquitous bHLH-ZIP factors
    K09105 TFE3; transcription factor E3
    K15590 TFEB; transcription factor EB
    K15591 TFEC; transcription factor EC
    K09455 MITF; microphthalmia-associated transcription factor
    K09106 USF; upstream stimulatory factor
    K07197 SREBP1, SREBF1; sterol regulatory element-binding transcription factor 1
    K09107 SREBP2, SREBF2; sterol regulatory element-binding transcription factor 2
    K09108 TFAP4; transcription factor AP-4
  Cell cycle controlling factors, Myc
    K04377 MYC; Myc proto-oncogene protein
    K09109 NMYC, MYCN; N-myc proto-oncogene protein
    K09110 LMYC, MYCL; L-myc proto-oncogene protein
    K09111 BMYC, MYCB; brain expressed myelocytomatosis oncogene
    K09112 SMYC, MYCS; myc-like oncogene
  Cell cycle controlling factors, Mad/Max
    K04453 MAX; Max protein
    K09113 MLX; MAX-like protein X
    K09114 MXD, MAD; MAX dimerization protein
    K09115 MNT, ROX; MAX-binding protein
  Other bHLH-ZIP factors
    K17482 SPZ1; spermatogenic leucine zipper protein 1
Other basic domains
  NF-1
    K09168 NFIA; nuclear factor I/A
    K09169 NFIB; nuclear factor I/B
    K09170 NFIC; nuclear factor I/C
    K09171 NFIX; nuclear factor I/X
    K09172 NFIN; nuclear factor I, invertebrate
  RF-X
    K09173 RFX1_2_3; regulatory factor X 1/2/3
    K09174 RFX4; regulatory factor X 4
    K08061 RFX5; regulatory factor X 5
    K19521 RFX6; regulatory factor X 6
    K09175 RFX7; DNA-binding protein RFX7
  AP-2 (bHSH)
    K09176 TFAP2A_B; transcription factor AP-2 alpha/beta
    K09177 TFAP2C; transcription factor AP-2 gamma
    K09178 TFAP2D; transcription factor AP-2 delta
    K09179 TFAP2E; transcription factor AP-2 epsilon
    K09180 TFAP2N; transcription factor AP-2, invertebrate
Zinc finger
  Cys4 thyroid hormone receptor-like
    K05547 THRA, NR1A1; thyroid hormone receptor alpha
    K08362 THRB, NR1A2; thyroid hormone receptor beta
    K08527 RARA, NR1B1; retinoic acid receptor alpha
    K08528 RARB, NR1B2; retinoic acid receptor beta
    K08529 RARG, NR1B3; retinoic acid receptor gamma
    K07294 NR1C1, PPARA; peroxisome proliferator-activated receptor alpha
    K04504 NR1C2, PPARD; peroxisome proliferator-activated receptor delta
    K08530 NR1C3, PPARG; peroxisome proliferator-activated receptor gamma
    K03728 NR1D1; nuclear receptor subfamily 1 group D member 1
    K08531 NR1D2; nuclear receptor subfamily 1 group D member 2
    K08701 NR1D3; nuclear receptor subfamily 1 group D member 3
    K08532 NR1F1, RORA; RAR-related orphan receptor alpha
    K08533 NR1F2, RORB; RAR-related orphan receptor beta
    K08534 NR1F3, RORC; RAR-related orphan receptor gamma
    K14033 NR1F4; nuclear receptor subfamily 1 group F member 4
    K08536 NR1H3, LXRA; liver X receptor alpha
    K08535 NR1H2, LXRB; liver X receptor beta
    K08537 NR1H4, FXR; farnesoid X receptor
    K08538 NR1H5, FXRB; farnesoid X receptor beta
    K14034 NR1H1, EcR; ecdysone receptor
    K08539 VDR, NR1I1; vitamin D3 receptor
    K08540 NR1I2, PXR; pregnane X receptor
    K08541 NR1I3, CAR; constitutive androstane receptor
    K14035 NR1IN; nuclear receptor subfamily 1 group I
  Cys4 hepatocyte nuclear factor 4-like
    K07292 NR2A1, HNF4A; hepatocyte nuclear factor 4-alpha
    K08037 NR2A2, HNF4G; hepatocyte nuclear factor 4-gamma
    K08542 NR2A3, HNF4B; hepatocyte nuclear factor 4-beta
    K08704 NR2A4, Hnf4; hepatocyte nuclear factor 4
    K07295 NR2AN, dsf; nuclear receptor subfamily 2 group A
    K08524 RXRA, NR2B1; retinoid X receptor alpha
    K08525 RXRB, NR2B2; retinoid X receptor beta
    K08526 RXRG, NR2B3; retinoid X receptor gamma
    K14030 NR2B4, usp; nuclear receptor subfamily 2 group B member 4
    K08543 NR2C1, TR2; testicular receptor 2
    K08544 NR2C2, TR4; testicular receptor 4
    K14031 NR2CN; nuclear receptor subfamily 2 group C
    K08545 NR2E1, TLX, tll; nuclear receptor subfamily 2 group E member 1
    K08546 NR2E3, PNR; nuclear receptor subfamily 2 group E member 3
    K08547 NR2F1, TFCOUP1; COUP transcription factor 1
    K08548 NR2F2, TFCOUP2; COUP transcription factor 2
    K14032 NR2F3, svp; nuclear receptor subfamily 2 group F member 3
    K08702 NR2F5, SVP46; nuclear receptor subfamily 2 group F member 5
    K08549 NR2F6, EAR2; nuclear receptor subfamily 2 group F member 6
  Cys4 estrogen receptor-like
    K08550 ESR1, NR3A1; estrogen receptor alpha
    K08551 ESR2, NR3A2; estrogen receptor beta
    K08552 NR3B1, ESRRA; estrogen-related receptor alpha
    K08553 NR3B2, ESRRB; estrogen-related receptor beta
    K08554 NR3B3, ESRRG; estrogen-related receptor gamma
    K08703 NR3BN, ERR; estrogen-related receptor ERR
    K05771 NR3C1, GR; glucocorticoid receptor
    K08555 NR3C2, MR; mineralocorticoid receptor
    K08556 PGR, NR3C3; progesterone receptor
    K08557 AR, NR3C4; androgen receptor
  Cys4 nerve growth factor IB-like
    K04465 NR4A1, HMR; nuclear receptor subfamily 4 group A member 1
    K08558 NR4A2, NURR1; nuclear receptor subfamily 4 group A member 2
    K08559 NR4A3, NOR1; nuclear receptor subfamily 4 group A member 3
  Cys4 Fushi tarazu-F1-like
    K08560 NR5A1, SF1; steroidogenic factor 1
    K08027 NR5A2, FTF; nuclear receptor subfamily 5 group A member 2
    K08705 NR5A3, ftz-f1; nuclear receptor subfamily 5 group A member 3
  Cys4 germ cell nuclear factor
    K08561 NR6A1, GCNF; germ cell nuclear factor
    K09185 NR6AN; nuclear receptor subfamily 6 group A
  Cys4 Knirps/DAX1-like
    K08706 NR0AN, kni; nuclear receptor subfamily 0 group A
    K08562 NR0B1, DAX1; nuclear receptor subfamily 0 group B member 1
    K08563 NR0B2, SHP; nuclear receptor subfamily 0 group B member 2
  Cys4 GATA-factors
    K09182 GATA1; GATA-binding protein 1
    K17894 GATA2; GATA-binding protein 2
    K17895 GATA3; GATA-binding protein 3
    K09183 GATA4; GATA-binding protein 4
    K17896 GATA5; GATA-binding protein 5
    K17897 GATA6; GATA-binding protein 6
    K09184 GATAF; GATA-binding protein, other eukaryote
    K21630 ZGLP1; GATA-type zinc finger protein 1
    K22040 TRPS1; atypical GATA-binding protein TRPS1
    K23407 GATAD1; GATA zinc finger domain-containing protein 1
    K23194 GATAD2; transcriptional repressor p66
    K05628 RERE; arginine-glutamic acid dipeptide repeats protein
    K11660 MTA; metastasis-associated protein MTA
    K17398 DNMT3; DNA (cytosine-5)-methyltransferase 3 [EC:2.1.1.37]
    K17400 DNMT3L; DNA (cytosine-5)-methyltransferase 3-like
    K10779 ATRX; transcriptional regulator ATRX
    K28360 GATA21_22, GNC, CGA1; GATA transcription factor 21/22
    K18658 ASH1; transcriptional regulatory protein ASH1
  Cys2His2 SP/KLF family and related proteins
    K04684 SP1; transcription factor Sp1
    K09192 SP2; transcription factor Sp2
    K09193 SP3; transcription factor Sp3
    K09194 SP4; transcription factor Sp4
    K09195 SP5; transcription factor Sp5
    K09196 SP6; transcription factor Sp6
    K09197 SP7; transcription factor Sp7
    K09198 SP8; transcription factor Sp8
    K09199 SP9; transcription factor Sp9
    K09200 SP-N; transcription factor Sp, invertebrate
    K09204 KLF1; krueppel-like factor 1
    K17845 KLF2; krueppel-like factor 2
    K15605 KLF3; krueppel-like factor 3
    K17846 KLF4; krueppel-like factor 4
    K09206 KLF5; krueppel-like factor 5
    K09207 KLF6_7; krueppel-like factor 6/7
    K09205 KLF8_12; krueppel-like factor 8/12
    K09208 KLF9S, BTEB; krueppel-like factor 9/13/14/16
    K09209 KLF10_11, TIEG; krueppel-like factor 10/11
    K09210 KLF15; krueppel-like factor 15
    K09211 KLF17; krueppel-like factor 17
    K09203 EGR1; early growth response protein 1
    K12496 EGR2; early growth response protein 2
    K12497 EGR3; early growth response protein 3
    K12498 EGR4; early growth response protein 4
    K09202 SWI5; regulatory protein SWI5
    K09234 WT1; Wilms tumor protein 1
    K27541 ZFX_Y; zinc finger X/Y-chromosomal protein
    K12379 HKB; huckebein
  Cys2His2 GLI-like
    K16797 GLI1; zinc finger protein GLI1
    K16798 GLI2; zinc finger protein GLI2
    K06230 GLI3; zinc finger protein GLI3
    K09232 GLIS1_3; zinc finger protein GLIS1/3
    K09233 GLIS2; zinc finger protein GLIS2
    K09224 ZIC1; zinc finger protein ZIC 1
    K06235 ZIC2; zinc finger protein ZIC 2
    K18487 ZIC3; zinc finger protein ZIC 3
    K09225 ZIC4; zinc finger protein ZIC 4
    K09226 ZIC5; zinc finger protein ZIC 5
    K09227 ZICN; zinc finger protein ZIC, invertebrate
    K16799 CI; transcriptional activator cubitus interruptus
  Cys2His2 Snail
    K05707 SNAI1; snail 1
    K05706 SNAI2, SLUG; snail 2
    K09217 SNAI3; snail 3
    K09219 SCRT; scratch
    K25795 INSM; insulinoma-associated protein
  Cys2His2 BTB-ZF factors
    K10488 ZBTB1; zinc finger and BTB domain-containing protein 1
    K10489 ZBTB2; zinc finger and BTB domain-containing protein 2
    K10490 ZBTB3; zinc finger and BTB domain-containing protein 3
    K10491 ZBTB4; zinc finger and BTB domain-containing protein 4
    K10492 ZBTB5; zinc finger and BTB domain-containing protein 5
    K10493 ZBTB6; zinc finger and BTB domain-containing protein 6
    K10494 ZBTB7; zinc finger and BTB domain-containing protein 7
    K10495 ZBTB8; zinc finger and BTB domain-containing protein 8
    K10496 ZBTB9; zinc finger and BTB domain-containing protein 9
    K10497 ZBTB10, RINZF; zinc finger and BTB domain-containing protein 10
    K10498 ZBTB11; zinc finger and BTB domain-containing protein 11
    K10499 ZBTB12; zinc finger and BTB domain-containing protein 12
    K24804 ZBTB14; zinc finger and BTB domain-containing protein 14
    K10055 ZBTB16, PLZF; zinc finger and BTB domain-containing protein 16
    K10500 ZBTB17, MIZ1; zinc finger and BTB domain-containing protein 17
    K10501 ZBTB20, HOF, DPZF; zinc finger and BTB domain-containing protein 20
    K24805 ZBTB21; zinc finger and BTB domain-containing protein 21
    K10502 ZBTB22, BING1; zinc finger and BTB domain-containing protein 22
    K10503 ZBTB24, BIF1; zinc finger and BTB domain-containing protein 24
    K10504 ZBTB25; zinc finger and BTB domain-containing protein 25
    K10505 ZBTB26; zinc finger and BTB domain-containing protein 26
    K10506 ZBTB32, TZFP; zinc finger and BTB domain-containing protein 32
    K10507 ZBTB33, KAISO; zinc finger and BTB domain-containing protein 33
    K10508 ZBTB34; zinc finger and BTB domain-containing protein 34
    K24806 ZBTB35, ZNF131; zinc finger and BTB domain-containing protein 35
    K10509 ZBTB37; zinc finger and BTB domain-containing protein 37
    K10510 ZBTB38; zinc finger and BTB domain-containing protein 38
    K10511 ZBTB39; zinc finger and BTB domain-containing protein 39
    K10512 ZBTB40; zinc finger and BTB domain-containing protein 40
    K10513 ZBTB41; zinc finger and BTB domain-containing protein 41
    K10514 ZBTB43; zinc finger and BTB domain-containing protein 43
    K10515 ZBTB44, BTBD15; zinc finger and BTB domain-containing protein 44
    K10516 ZBTB45; zinc finger and BTB domain-containing protein 45
    K10517 ZBTB46, BTBD4; zinc finger and BTB domain-containing protein 46
    K10518 ZBTB47; zinc finger and BTB domain-containing protein 47
    K10519 ZBTB48, HKR3; zinc finger and BTB domain-containing protein 48
    K24807 ZBTB49; zinc finger and BTB domain-containing protein 49
    K23196 ZBTB18_42; zinc finger and BTB domain-containing protein 18/42
    K22402 GZF1; GDNF-inducible zinc finger protein 1
    K15618 BCL6; B-cell lymphoma 6 protein
    K22648 BCL6B; B-cell CLL/lymphoma 6 member B protein
    K24383 PATZ1; POZ-AT hook zinc finger protein 1
    K26610 VEZF1; vascular endothelial zinc finger 1
    K24384 HIC; hypermethylated in cancer protein
    K24385 MYNN; myoneurin
    K09237 TTK; tramtrack
    K02174 BR-C; broad-complex core protein
    K27896 K27896; TTK-type BTB protein
  Cys2His2 BED
    K24637 ZBED1; zinc finger BED domain-containing protein 1 (E3 SUMO-protein ligase ZBED1) [EC:2.3.2.-]
    K24638 ZBED2; zinc finger BED domain-containing protein 2
    K24639 ZBED3; zinc finger BED domain-containing protein 3
    K24640 ZBED4; zinc finger BED domain-containing protein 4
    K24641 ZBED6; zinc finger BED domain-containing protein 6
  Cys2His2 PRDM
    K24501 PRDM1; PR domain zinc finger protein 1 [EC:2.1.1.-]
    K11432 PRDM2, RIZ; [histone H3]-lysine9 N-trimethyltransferase PRDM2 [EC:2.1.1.355]
    K04462 MECOM, EVI1, PRDM3; [histone H3]-lysine9 N-methyltransferase (ecotropic virus integration site 1 protein) [EC:2.1.1.367]
    K12463 PRDM4; PR domain zinc finger protein 4 [EC:2.1.1.-]
    K22534 PRDM5; PR domain zinc finger protein 5 [EC:2.1.1.-]
    K20795 PRDM6; [histone H4]-lysine20 N-methyltransferase PRDM6 [EC:2.1.1.361]
    K20796 PRDM7_9; [histone H3]-lysine4 N-trimethyltransferase PRDM7/9 [EC:2.1.1.354]
    K20797 PRDM8; PR domain zinc finger protein 8 [EC:2.1.1.-]
    K24643 PRDM10; PR domain zinc finger protein 10 [EC:2.1.1.-]
    K24644 PRDM11; PR domain zinc finger protein 11 [EC:2.1.1.-]
    K24645 PRDM13; PR domain zinc finger protein 13 [EC:2.1.1.-]
    K24646 PRDM14; PR domain zinc finger protein 14 [EC:2.1.1.-]
    K24647 PRDM15; PR domain zinc finger protein 15 [EC:2.1.1.-]
    K22410 PRDM16; [histone H3]-lysine9 N-methyltransferase [EC:2.1.1.367]
  Cys2His2 metabolic regulators in fungi
    K09238 ACE2; metallothionein expression activator
    K09466 ADR1; zinc finger protein ADR1
    K09467 MIG; zinc-finger protein CreA/MIG
    K09468 MSN2_4; zinc finger protein MSN2/4
    K19798 GIS1; transcriptional activator/repressor GIS1
    K19799 RPH1; DNA damage-responsive transcriptional repressor / [histone H3]-trimethyl-L-lysine36 demethylase [EC:1.14.11.69]
  Cys2His2 others
    K09215 OSR, ODD; odd-skipped
    K09216 OVOL; ovo
    K09220 IKZF, ZNFN1A; IKAROS family zinc finger protein
    K09221 MZF1; myeloid zinc finger protein 1
    K09222 REST; RE1-silencing transcription factor
    K09223 GFI1; growth factor independent 1
    K09236 TSHZ; teashirt
    K09239 HIVEP; human immunodeficiency virus type I enhancer-binding protein
    K17452 AEBP2; zinc finger protein AEBP2
    K19484 PLAG1; zinc finger protein PLAG1
    K19485 PLAGL1; zinc finger protein PLAGL1
    K19486 PLAGL2; zinc finger protein PLAGL2
    K20210 RREB1; ras-responsive element-binding protein 1
    K22045 BCL11A; B-cell lymphoma/leukemia 11A
    K22046 BCL11B; B-cell lymphoma/leukemia 11B
    K22401 E4F1; transcription factor E4F1 / E3 ubiquitin-protein ligase [EC:2.3.2.27]
    K23195 CTCF, CTCFL; transcriptional repressor CTCF
    K28971 MAZ; myc-associated zinc finger protein
    K23317 MTF1; metal regulatory transcription factor 1
    K24146 BNC; zinc finger protein basonuclin
    K09191 GTF3A; general transcription factor IIIA
    K09201 YY; transcription factor YY
    K07466 RFA1, RPA1, rpa; replication factor A1
    K26101 ZNF16, HZF1; zinc finger protein 16
    K24851 ZNF142; zinc finger protein 142
    K24370 ZNF148; zinc finger protein 148
    K27241 ZNF219; zinc finger protein 219
    K12458 ZNF274; zinc finger protein 274
    K26728 ZNF292; zinc finger protein 292
    K24371 ZNF335; zinc finger protein 335
    K24852 ZNF341; zinc finger protein 341
    K23480 ZNF362_384, LIN-29; zinc finger protein 362/384
    K26729 ZNF407; Zinc finger protein 407
    K24372 ZNF408; zinc finger protein 408
    K25858 ZNF410; zinc finger protein 410
    K22870 ZNF423; zinc finger protein 423
    K24853 ZNF462; zinc finger protein 462
    K27861 ZNF469; zinc finger protein 469
    K28964 ZNF488; Zinc finger protein 488
    K24373 ZNF513; zinc finger protein 513
    K22411 ZNF516; zinc finger protein 516
    K24916 ZNF521, EVI3; zinc finger protein 521
    K26978 ZNF526_574; zinc finger protein 526/574
    K27242 ZNF536; zinc finger protein 536
    K24692 ZNF638; zinc finger protein 638
    K24374 ZNF644; zinc finger protein 644
    K27106 ZNF668; zinc finger protein 668
    K24375 ZNF687; zinc finger protein 687
    K24376 ZNF711; zinc finger protein 711
    K24377 ZNF750; zinc finger protein 750
    K27999 ZNF808; zinc finger protein 808
    K09228 KRAB; KRAB domain-containing zinc finger protein
    K09229 ZKSCAN; KRAB and SCAN domains-containing zinc finger protein
    K09230 SCAN; SCAN domain-containing zinc finger protein
    K24502 FEZF; Fez family zinc finger protein
    K25209 CASZ1; zinc finger protein castor
    K25794 HINFP; histone H4 transcription factor
    K19871 SALL; sal-like protein
    K27895 ATMIN; ATM interactor
    K28927 REPIN1; DNA-binding protein REPIN1
    K09231 KR; krueppel
    K13943 CBT; cabut
    K09213 HB; hunchback
    K09214 GL; glass
    K02215 CF2; chorion factor 2
    K22535 DRM; drumstick
    K28002 su(Hw); protein suppressor of hairy wing
    K29158 CLAMP; transcription factor Clamp
    K29159 ZLD; transcription factor Zelda
    K25869 IDD1_2; zinc finger protein IDD1/2
    K25870 IDD3S; zinc finger protein IDD3/4/5/6/7/8/9/10/11/12/13
    K25871 IDD14_15_16; zinc finger protein IDD14/15/16
    K27810 SUF4; protein suppressor of FRI 4
    K09235 RME1; zinc finger protein RME1
    K09465 BRLA; zinc finger protein BrlA
    K19487 SFP1; transcription factor SFP1
    K22412 SDC-1; zinc finger protein Sdc-1
    K21455 CON7; transcription factor CON7
    K21543 CRZ1, CRZA; transcription factor CRZ1
    K21544 NSF1, BCR1, DVRA; C2H2 transcription facotor
    K21545 MNL1, SEB1, SEBA, COM2; C2H2 transcription facotor
    K21597 CAS5; cell wall integrity transcriptional regulator CAS5
  Cys2HisCys zinc factors
    K23192 MYT1; myelin transcription factor 1
    K23193 MYT1L; myelin transcription factor 1-like protein
    K24386 ST18; suppression of tumorigenicity 18 protein
    K17441 ZFPM1, FOG1; zinc finger protein ZFPM1
    K17442 ZFPM2, FOG2; zinc finger protein ZFPM2
    K11308 MYST1, MOF, KAT8; histone acetyltransferase MYST1 [EC:2.3.1.48]
    K11307 MYST2, HBO1, KAT7; histone acetyltransferase MYST2 [EC:2.3.1.48]
    K11305 MYST3, KAT6A; histone acetyltransferase MYST3 [EC:2.3.1.48]
    K11306 MYST4, KAT6B; histone acetyltransferase MYST4 [EC:2.3.1.48]
    K11304 TIP60, KAT5, ESA1; histone acetyltransferase HTATIP [EC:2.3.1.48]
    K24387 L3MBTL1_3_4; lethal(3)malignant brain tumor-like protein 1/3/4
    K29250 L3MBTL2; lethal(3)malignant brain tumor-like protein 2
    K15263 LYER; cell growth-regulating nucleolar protein
  Cys3His zinc factors
    K24388 ZC3H8; zinc finger CCCH domain-containing protein 8
    K15690 RC3H; RING finger and CCCH-type zinc finger domain-containing protein
    K10643 CNOT4, NOT4, MOT2; CCR4-NOT transcription complex subunit 4 [EC:2.3.2.27]
    K27809 FES1; protein FRIGIDA-ESSENTIAL 1
  Cys2CysHis zinc factors
    K23203 THAP1_3; THAP domain-containing protein 1/3
    K23206 THAP5_8; THAP domain-containing protein 5/8
    K23208 THAP7; THAP domain-containing protein 7
    K23210 THAP10; THAP domain-containing protein 10
    K23211 THAP11; THAP domain-containing protein 11
  CXXC CpG-binding proteins
    K09186 MLL1; [histone H3]-lysine4 N-trimethyltransferase MLL1 [EC:2.1.1.354]
    K14959 MLL4; [histone H3]-lysine4 N-trimethyltransferase MLL4 [EC:2.1.1.354]
    K14960 CXXC1, SPP1, CPS40; COMPASS component SPP1
    K22760 CXXC5; CXXC-type zinc finger protein 5
    K13097 TET1; methylcytosine dioxygenase [EC:1.14.11.80]
    K24309 TET2_3; methylcytosine dioxygenase TET2/3 [EC:1.14.11.80]
    K00558 DNMT1, dcm; DNA (cytosine-5)-methyltransferase 1 [EC:2.1.1.37]
    K10276 FBXL10_11, KDM2; F-box and leucine-rich repeat protein 10/11 [EC:1.14.11.27]
    K10285 FBXL19; F-box and leucine-rich repeat protein 19
    K11589 MBD1; methyl-CpG-binding domain protein 1
    K03344 IDAX; Dvl-binding protein IDAX
  Cys6 metabolic regulators in fungi
    K09240 CAT8; transcriptional regulatory protein CAT8
    K27389 RDS2, ERT1, GSM1; transcription activator of gluconeogenesis
    K09241 GAL4; transcriptional regulatory protein GAL4
    K09242 LEU3; transcriptional regulatory protein LEU3
    K09243 UME6; transcriptional regulatory protein UME6
    K09244 AMDR; transcriptional regulatory protein AMDR
    K09245 UGA3; transcriptional activator protein UGA3
    K09246 ARG81, ARGR2; arginine metabolism regulation protein II
    K09247 CYP1, HAP1; heme activator protein 1
    K09248 PUT3; proline utilization trans-activator
    K21641 RGT1; glucose transport transcription regulator RGT1
    K21546 GLIZ; C6 transcription factor GliZ
    K21450 ARAR; arabinolytic transcriptional activator AraR
    K23629 ASAR; C6 transcription factor AsaR
    K21547 PRO1, NOSA; C6 transcription factor Pro1
    K21632 WOR2; white-opaque regulator 2
    K21633 CZF1; zinc cluster transcription factor CZF1
  Other zinc fingers
    K23310 PHF6; PHD finger protein 6
    K26271 MS1, MMD1; PHD finger protein MS1/MMD1
    K26274 AL; PHD finger protein ALFIN-LIKE
    K11485 MTF2, PCL2; metal regulatory transcription factor 2
    K12236 NFX1; transcriptional repressor NF-X1
    K19749 RAI1; retinoic acid-induced protein 1
    K09250 CNBP; cellular nucleic acid-binding protein
    K24369 ZC4H2; zinc finger C4H2 domain-contaning protein
    K24769 TCF20; transcription factor 20
    K22383 IRF2BP; interferon regulatory factor 2-binding protein
    K27448 IRF2BP2; interferon regulatory factor 2-binding protein 2
    K28074 ZNF862; zinc finger protein 862
    K27807 SRS, STY; short internodes/stylish family transcription factor
    K09249 ABF1, BAF1; ARS-binding factor 1
Helix-turn-helix
  Homeo domain ANTP: HOXL
    K21950 HOXA9; homeobox protein Hox-A9
    K09294 HOX_9; homeobox protein HoxB/C/D9
    K17443 HOXA10; homrobox protein Hox-A10
    K17444 HOXC10; homrobox protein Hox-C10
    K09295 HOXD10; homrobox protein Hox-D10
    K21951 HOXA11; homeobox protein Hox-A11
    K09296 HOX_11; homeobox protein HoxC/D11
    K09297 HOX_12; homeobox protein HoxC/D12
    K09298 HOX_13; homeobox protein HoxA/B/C/D13
    K09301 HOX_1; homeobox protein HoxA/B/D1
    K09302 HOX_2; homeobox protein HoxA/B2
    K09303 HOX_3; homeobox protein HoxA/B/D3
    K09304 HOX_4; homeobox protein HoxA/B/C/D4
    K09305 HOX_5; homeobox protein HoxA/B/C5
    K09306 HOX_6; homeobox protein HoxA/B/C6
    K09307 HOX_7; homeobox protein HoxA/B7
    K09308 HOX_8; homeobox protein HoxB/C/D8
    K09310 GSH; homeobox protein GSH
    K07594 IPF1, PDX1; insulin promoter factor 1
    K09312 CDX1_4; homeobox protein CDX1/4
    K22234 CDX2; homeobox protein CDX2
    K09320 EVX; homeobox even-skipped homolog protein
    K09321 GBX; homeobox protein GBX
    K08025 HLXB9, HB9; homeobox protein HB9
    K09322 MEOX, MOX; homeobox protein MOX
    K09300 ABDB; homeobox protein abdominal-B and related proteins
    K18659 BCD; homeotic protein bicoid
  Homeo domain ANTP: NKL
    K09309 NKX1; homeobox protein Nkx-1
    K09342 NKX2-1, TITF1; homeobox protein Nkx-2.1
    K08029 NKX2-2; homeobox protein Nkx-2.2
    K09343 NKX2-3; homeobox protein Nkx-2.3
    K09344 NKX2-4; homeobox protein Nkx-2.4
    K09345 NKX2-5; homeobox protein Nkx-2.5
    K09346 NKX2-6; homeobox protein Nkx-2.6
    K09347 NKX2-8; homeobox protein Nkx-2.8
    K09348 NKX3-1; homeobox protein Nkx-3.1
    K09995 NKX3-2, BAPX1; homeobox protein Nkx-3.2
    K09349 NKX5, HMX; homeobox protein Nkx-5
    K08030 NKX6-1; homeobox protein Nkx-6.1
    K09350 NKX6-2; homeobox protein Nkx-6.2
    K09351 NKX6-3; homeobox protein Nkx-6.3
    K09352 NKXN; homeobox protein Nkx, invertebrate
    K27662 PNX; homeobox protein Pnx
    K09314 DLX1_4_6; homeobox protein DLX1/4/6
    K18488 DLX2; homeobox protein DLX2
    K09315 DLX3; homeobox protein DLX3
    K18489 DLX5; homeobox protein DLX5
    K09340 TLX1, HOX11; T-cell leukemia homeobox protein 1
    K15606 TLX2, HOX11L1; T-cell leukemia homeobox protein 2
    K15607 TLX3, HOX11L2; T-cell leukemia homeobox protein 3
    K09339 HLX1; homeobox protein HLX1
    K09317 EMX; homeobox protein EMX
    K09318 VAX; homeobox protein ventral anterior
    K09319 EN; homeobox protein engrailed
    K09341 MSX; homeobox protein MSX
    K09353 LBX; homeobox protein LBX
    K08024 HHEX, HEX, PRH; homeobox protein HEX
    K09360 BARHL; BarH-like
    K09361 BARX; BarH-like homeobox
    K10164 NANOG; homeobox protein Nanog
    K24874 BSX; brain-specific homeobox protein
    K24875 DBX; homeobox protein DBX
    K24876 NOTO; homeobox protein notochord
    K24877 VENTX; homeobox protein VENTX
  Homeo domain Paired-related
    K09452 ARX; homeobox protein aristaless-related
    K09323 ALX3; homeobox protein aristaless-like 3
    K09451 ALX4; homeobox protein aristaless-like 4
    K09324 GSC; homeobox protein goosecoid
    K09325 GSCL; homeobox protein goosecoid-like
    K09326 OTX1; homeobox protein OTX1
    K18490 OTX2; homeobox protein OTX2
    K09327 PROP1; homeobox protein prophet of Pit-1
    K09328 UNC4; homeobox protein Unc-4
    K09329 PRRX, PMX; paired mesoderm homeobox protein
    K09330 PHOX2, PMX2; paired mesoderm homeobox protein 2
    K09331 SHOX; short stature homeobox protein
    K09332 RAX, RX; retina and anterior neural fold homeobox protein
    K09333 RAXL; retina and anterior neural fold homeobox-like protein
    K09334 ALX1, CART1; ALX homeobox protein 1
    K09335 VSX1; visual system homeobox protein 1
